MNXR133123: reaction in the MetaNetX namespace

Reaction: S-methyl-5'-thioadenosine (MNXM1101977) + H(+) (MNXM1) + CoA (MNXM727276) + N-butyryl-L-homoserine lactone (MNXM739059) = butanoyl-CoA (MNXM1104300) + (S)-S-adenosyl-L-methionine (MNXM1363766)
Mass and charge balanced.
EC numbers: 2.5.1

The same reaction in each source database:
- SABIO-RK 7010: S-Adenosyl-L-methionine + Butanoyl-CoA = Coenzyme A + 5'-Deoxy-5'-(methylthio)adenosine + N-Butyryl-L-homoserine lactone
